beta-D-Ribf-(1->4)-alpha-D-GalNAc-(1->3)-alpha-D-GlcNAc-PP-Und (cpd47382) in ModelSEED biochemistry

formula C76H124N2O21P2, charge -2, mass 1463.764; SMILES CC(=O)N[C@H]1[C@@H](O[C@H]2[C@H](O)[C@@H](CO)O[C@H](OP(=O)([O-])OP(=O)([O-])OC/C=C(/C)CC/C=C(/C)CC/C=C(/C)CC/C=C(/C)CC/C=C(/C)CC/C=C(/C)CC/C=C(/C)CC/C=C(/C)CC/C=C(/C)CC/C=C(/C)CCC=C(C)C)[C@@H]2NC(C)=O)O[C@H](CO)[C@H](O[C@@H]2O[C@H](CO)[C@@H](O)[C@H]2O)[C@@H]1O; InChIKey UZVVELNFPVMGDK-KOHFLBNDSA-L

Synonyms: beta-D-ribofuranosyl-(1->4)-N-acetyl-alpha-D-galactosaminyl-(1->3)-N-acetyl-alpha-D-glucosaminyl-diphospho-ditrans,octacis-undecaprenol

MetaCyc CPD-23844

Formed in:
- an NDP-D-ribose + alpha-D-GalNAc-(1->3)-alpha-D-GlcNAc-PP-Und <=> Nucleoside-Diphosphates + beta-D-Ribf-(1->4)-alpha-D-GalNAc-(1->3)-alpha-D-GlcNAc-PP-Und (rxn59032)
Consumed in:
- dTDP-4-deoxy-4-[(N-acetyl-L-seryl)amino]-alpha-D-quinovose + beta-D-Ribf-(1->4)-alpha-D-GalNAc-(1->3)-alpha-D-GlcNAc-PP-Und <=> H+ + dTDP + beta-D-Qui4N(L-SerAc)-(1->3)-beta-D-Ribf-(1->4)-alpha-D-GalNAc-(1->3)-alpha-D-GlcNAc-PP-Und (rxn60085)